Caption: Schematic of the coupled FSI–SB framework to model mechanobiological drivers of CAVD progression. The 3D fluid structure interaction (FSI) model (left) computes flow-induced shear stress and tissue strain on the aortic valve leaflets, which serve as inputs to the systems biology (SB) model (right). These mechanical signals regulate endothelial NO production, LDL penetration, inflammatory activation, and TGF-β-dependent SMAD signaling within valve endothelial cells (VECs) and valve interstitial cells (VICs). The SB model integrates these pathways to simulate downstream fibrotic, apoptotic, and calcific processes. In the current one-way coupling implementation, information flows from the FSI model to the SB model. Future work will implement a two-way coupling scheme in which information about how changes in the tissue material properties affect blood flow through the valve (dashed red arrow on the left). NO, nitric oxide; LDL, low density lipoprotein; TGF-β, transforming growth factor β; SMAD, small mothers against decapentaplegic. Created in BioRender (biorender.com)
Paper: Capturing Multiscale
Dynamics of Aortic Valve Calcification
with a Coupled Fluid−Structure and Systems Biology Model. Michael Quan, et al. ACS Omega. 2026 Mar 30;11(14). PMC13084384, F1
Pathway figure: The coupled FSI–SB framework to model mechanobiological drivers of CAVD progression
